Phosphorylation of lipid A by LpxT is linked to the recycling of C55-P
Periplasmic phosphorylation of lipid A is linked to the synthesis of undecaprenyl phosphate. Thierry Touzé, et al. Mol Microbiol. 2008 Jan;67(2):264-277. PMC2229476, F1

Phosphorylation of lipid A by LpxT is linked to the recycling of C55-P. The carrier lipid C55-P is first synthesized in its pyrophosphate form (C55-PP) by UppS synthase on the cytoplasmic side of the inner membrane. Prior to its use, the lipid must be dephosphorylated by an undecaprenyl pyrophosphatase. An example of the recycling of C55-P during the synthesis of the essential bacterial polymer peptidoglycan is shown. The MraY and MurG enzymes catalyse the successive transfers of the MurNAc-pentapeptide and GlcNAc motifs from the peptidoglycan nucleotide precursors onto C55-P, generating the lipid I and lipid II intermediates respectively. Following transport of lipid II across the inner membrane, reactions catalysed by the penicillin-binding proteins (PBPs) begin. This results in the generation of free C55-PP that must be dephosphorylated prior to its reuse for de novo peptidoglycan biosynthesis (, ). LpxT (formerly YeiU) dephosphorylates C55-PP and transfers the phosphate group to lipid A to form lipid A 1-diphosphate contributing to the recycling of C55-P. It cannot be excluded that LpxT may dephosphorylate C55-PP that has been directly transported across the inner membrane (indicated by dashed arrow) as part of the C55-P de novo synthesis pathway. All enzymes are indicated in blue.
